An enzyme

[Reaction]
- an Nalpha-acyl-L-glutamine + H2O = L-glutamine + a carboxylate

[Reactions in KEGG]
- N-Acyl-L-glutamine + H2O <=> L-Glutamine + Carboxylate (R12478)

[Substrates]
- Nalpha-acyl-L-glutamine; H2O

[Products]
- L-glutamine; carboxylate

Name of this enzyme: Nalpha-acyl-L-glutamine aminoacylase
EC 3.5.1.133
Class: Hydrolases > Acting on carbon-nitrogen bonds, other than peptide bonds > In linear amides
Systematic name: Nalpha-acyl-L-glutamine amidohydrolase (carboxylate-forming)
Also called: agaA (gene name); axillary malodor releasing enzyme; AMRE

[Comment]
- Requires Zn2+. The enzyme, characterized from the bacterium Corynebacterium sp. Ax20, hydrolyses odorless Nalpha-acyl-L-glutamine conjugates of short- and medium-chain fatty acids, releasing axillary malodor compounds. While the enzyme is highly specific for the L-glutamine moiety, it is quite promiscuous regarding the acyl moiety. The two most common products of the enzyme's activity in axillary secretions are (2E)-3-methylhex-2-enoate and 3-hydroxy-3-methylhexanoate.

[Orthologs]
- Nalpha-acyl-L-glutamine aminoacylase (agaA, K23726)

[History]
- EC 3.5.1.133 created 2019

[References]
- Natsch A et al. A specific bacterial aminoacylase cleaves odorant precursors secreted in the human axilla. J Biol Chem 278:5718-27 (2003) PMID:12468539
- Natsch A et al. Isolation of a bacterial enzyme releasing axillary malodor and its use as a screening target for novel deodorant formulations. Int J Cosmet Sci 27:115-22 (2005) PMID:18492161
- Natsch A et al. A broad diversity of volatile carboxylic acids, released by a bacterial aminoacylase from axilla secretions, as candidate molecules for the determination of human-body odor type. Chem Biodivers 3:1-20 (2006) PMID:17193210
